MIR302D (Homo sapiens): relations recorded in Comparative Toxicogenomics Database

MIR302D is affected by Resveratrol [PMID 22016468]; Silver [PMID 24974767]; benzo[a]pyrene [PMID 27901495]; chromium(6+) [PMID 35101437]; doxorubicin [PMID 26842497]; paraquat [PMID 28619522]; progesterone [PMID 22950660].